Chemoresistance in Human Ovarian Cancer Cells
Chemoresistance in human ovarian cancer: the role of apoptotic regulators. Michael Fraser, et al. Reprod Biol Endocrinol. 2003;1:66-66. PMC270001, Figure 2

Hypothetical Model of Chemoresistance in Human Ovarian Cancer Cells. In a chemosensitive ovarian cancer cell (A), cisplatin increases p53 content, leading to upregulation of proteins promoting cell cycle arrest, such as p21, and of pro-apoptotic proteins such as Bax and Fas. This activates both the intrinsic (mitochondrial) and extrinsic (death-receptor) apoptotic pathways, the overall result of which is the activation of the execution caspase-3 (and -7, not shown). In these cells, cell survival mediators such as Xiap, Akt, and Flip (shown in red) are downregulated or are in their inactive state. Prohibitin may also play a role in inhibiting cell cycle progression through the Rb-E2F pathway by binding to Rb. Conversely, in a chemoresistant cell (B), increased p53 ubiquitination by MDM2 results in the maintenance of low levels of p53, despite the presence of cisplatin. Moreover, cisplatin fails to downregulate Xiap, thereby maintaining an active state of the PI3K/Akt pathway. In addition, binding of TNFR2 by TNFα leads to upregulation of FLIP through the NFκB pathway, thus inhibiting the pro-apoptotic actions of the cytokine through TNFR1. Overall, as a consequence of a failure to activate the caspase cascade in response to the chemotherapeutic agent, these cells have lost their capacity to undergo apoptosis, and thus became chemoresistant.

Possible Homo sapiens genes, matched automatically to the figure's text: CDK6, CDK4, MDM2, BAX, OAP, XIAP, FAS
